Text mining of the figure suggests these Homo sapiens genes: ACE2, NRP1, TLR2, TLR4, AXL, FURIN, ADAM17, TMPRSS2

Caption: Schematic representation of SARS-CoV-2 infection pathways, spike protein domains, and main receptors. The SARS-CoV-2 spike (S) glycoprotein consists of two non-covalently linked subunits (S1 and S2). The S1 subunit first mediates virus binding to host cell receptors, primarily binding to ACE2 through its receptor-binding domain (RBD). However, other molecules, such as NRP1, TLR2/4, CD147, DPP4, nAchR, and TfR, can also act as receptors or co-receptors, depending on the cell type. Cell entry can occur via two pathways, depending on the expression of metalloproteinases on the cell surface. (A) In the absence or low expression of TMPRSS2/ADAM17, the virus enters the cell through clathrin-mediated endocytosis. Subsequently, the S2 subunit is cleaved by endosomal proteases (such as cathepsin L) or ADAM17 in early endosomes, and viral-cell membrane fusion occurs within late endosomes, leading to the release of viral RNA. (B) In the presence of adequate levels of metalloproteinases, the S2 subunit is cleaved at the S2′ site at the cell membrane after conformational changes following the interaction of S1 with ACE2 or alternative receptors, leading to viral envelope-cell membrane fusion. Abbreviations: ACE2: Angiotensin-converting enzyme 2; TMPRSS2: Type II transmembrane serine protease; ADAM17: A disintegrin and metalloprotease 17; NRP1: Neuropilin-1; TLR2/4: Toll-like receptors 2 and 4; AXL: Tyrosine-protein kinase receptor; nAchR: Nicotinic acetylcholine receptor; DPP4: Dipeptidyl peptidase 4; TfR: Transferrin receptor. Created in BioRender. de Melo, M.P. (2025) https://BioRender.com
Paper: SARS-CoV-2 Spike Protein and Long COVID—Part 2: Understanding the Impact of Spike Protein and Cellular Receptor Interactions on the Pathophysiology of Long COVID Syndrome. Bruno Pereira de Melo, et al. Viruses. 2025 May;17(5). PMC12115913, F1
Pathway figure: SARS-CoV-2 infection pathways, spike protein domains, and main receptors
